# yvlA to yvlD operon

Organism: Bacillus subtilis 168
Source: SubtiWiki

Genes in order:
1. yvlA (BSU_35130): unknown
2. yvlB (BSU_35120): unknown
3. yvlC (BSU_35110): unknown
4. yvlD (BSU_35100): unknown

Sigma factor: sigW
